Curated chemical-gene interactions, Comparative Toxicogenomics Database
Organism: Oryctolagus cuniculus

The compound results in increased activity of protein:
- ACHE (PMID 3697337)

Compound: Cholic Acid (MeSH D019826)
